TRNA-queuosine biosynthesis in Pseudomonas putida (strain ATCC 47054 / DSM 6125 / CFBP 8728 / NCIMB 11950 / KT2440)

Class: tRNA modification

Member: S-adenosylmethionine:tRNA ribosyltransferase-isomerase, gene queA (PP_0832), UniProt Q88PL8, EC 2.4.99.17
  7-aminomethyl-7-carbaguanosine(34) in tRNA + S-adenosyl-L-methionine = epoxyqueuosine(34) in tRNA + adenine + L-methionine + 2 H(+) [RHEA:32155]
  Location: Cytoplasm
  Function: Transfers and isomerizes the ribose moiety from AdoMet to the 7-aminomethyl group of 7-deazaguanine (preQ1-tRNA) to give epoxyqueuosine (oQ-tRNA).
  Evidence for the pathway: by sequence model
Member: NADPH-dependent 7-cyano-7-deazaguanine reductase, gene queF (PP_2160), UniProt Q88KX9, EC 1.7.1.13
  7-aminomethyl-7-carbaguanine + 2 NADP(+) = 7-cyano-7-carbaguanine + 2 NADPH + 3 H(+) [RHEA:13409]
  Location: Cytoplasm
  Function: Catalyzes the NADPH-dependent reduction of 7-cyano-7-deazaguanine (preQ0) to 7-aminomethyl-7-deazaguanine (preQ1).
  Evidence for the pathway: by sequence model
Member: Queuine tRNA-ribosyltransferase, gene tgt (PP_0833), UniProt Q88PL7, EC 2.4.2.29
  7-aminomethyl-7-carbaguanine + guanosine(34) in tRNA = 7-aminomethyl-7-carbaguanosine(34) in tRNA + guanine [RHEA:24104]
  Cofactors: Zn(2+)
  Function: Catalyzes the base-exchange of a guanine (G) residue with the queuine precursor 7-aminomethyl-7-deazaguanine (PreQ1) at position 34 (anticodon wobble position) in tRNAs with GU(N) anticodons (tRNA-Asp, -Asn, -His and -Tyr). Catalysis occurs through a double-displacement mechanism. The nucleophile active site attacks the C1' of nucleotide 34 to detach the guanine base from the RNA, forming a covalent enzyme-RNA intermediate. The proton acceptor active site deprotonates the incoming PreQ1, allowing a nucleophilic attack on the C1' of the ribose to form the product. After dissociation, two additional enzymatic reactions on the tRNA convert PreQ1 to queuine (Q), resulting in the hypermodified nucleoside queuosine (7-(((4,5-cis-dihydroxy-2-cyclopenten-1-yl)amino)methyl)-7-deazaguanosine).
  Evidence for the pathway: by sequence model
